MECOM (MDS1 and EVI1 complex locus)
Homo sapiens, PhosphoSitePlus regulatory sites

Protein type: C2H2-type zinc finger protein; Methyltransferase, protein lysine, predicted; Oncoprotein; Transcription regulation; Transcription, coactivator/corepressor
UniProt: Q03112

Modified sites with a known effect (5):
- S384 phosphorylation: ICEVCHKsYTQFSNL | domain zf-C2H2 | function: molecular association, regulation | process: transcription, inhibited | other binding: DNA (disrupted) | PMID 23776681
- S624 phosphorylation: KMFKDKVsPLQNLAS | function: molecular association, regulation; methylation | process: transcription, altered | protein binding: DNMT3A (induced); CTBP1 (disrupted) | note: induces hematopoietic-stem cell self renewal | PMID 33082307
- S726 phosphorylation: PLKMEPQsPGEVKKL | function: molecular association, regulation | process: cell motility, induced; cell growth, induced; transcription, induced | other binding: DNA (induced) | PMID 23858473
- K752 acetylation: TTKRKDEkPLTPVPS | function: molecular association, regulation | other binding: DNA (induced) | note: GATA-2 transcription induced | PMID 20363750
- S1037 phosphorylation: IGNSNHGsQSPRNVE | function: molecular association, regulation | process: cell motility, induced; cell growth, induced; transcription, induced | other binding: DNA (induced) | PMID 23858473
